cnpy1 (ZFIN:ZDB-GENE-060315-3)
Organism: Danio rerio
Type: Gene Ontology causal activity model

Annotated activities:
- cnpy1 acts causally upstream of or within fibroblast growth factor receptor signaling pathway [genetic interaction: PMID 16488878]
- cnpy1 acts causally upstream of or within midbrain-hindbrain boundary development [mutant phenotype: PMID 16488878]
- cnpy1 acts causally upstream of or within regulation of fibroblast growth factor receptor signaling pathway [mutant phenotype: PMID 21628557]
- cnpy1 acts causally upstream of or within determination of left/right symmetry [mutant phenotype: PMID 21628557]
- cnpy1 acts causally upstream of or within Kupffer's vesicle development [mutant phenotype: PMID 21628557]
Other statements:
- cnpy1 (located in endoplasmic reticulum) [direct assay: PMID 16488878]